MIBiG BGC0001433: argimycin PI, argimycin PII, nigrifactin, argimycin PIV and 3 more

Organism: Streptomyces argillaceus (NCBI taxon 41951)
Biosynthetic class: PKS, Type I
Locus: LT615255.1. Evidence linking the locus to the compound: Knock-out studies; Gene expression correlated with compound production
Annotation: completeness complete, quality questionable.

Compounds
- argimycin PI: C17H18N2O3S, 330.1038 Da; SMILES O=C(O)[C@@H](NC(C)=O)CS/C(C)=C([H])/C([H])=C1C=CC2=C\1C=CC=N2; bioactivity: antibacterial; structure evidence: NMR; Mass spectrometry
- argimycin PII: C17H18N2O3S, 330.1038 Da; SMILES [H]C(/C([H])=C(SC[C@@H](C(O)=O)NC(C)=O)\C)=C1C=CC2=C\1C=CC=N2; bioactivity: antibacterial; structure evidence: NMR; Mass spectrometry
- nigrifactin: C12H17N, 175.1361 Da; SMILES C\C=C\C=C\C=C\C1=NCCCC1; bioactivity: antibacterial; database ids npatlas:NPA01371
- argimycin PIV: C12H17NO2, 207.1259 Da; SMILES C/C=C/C=C1C=C[C@]2([H])NCC[C@@H](O)[C@@]2\1O; bioactivity: antibacterial; structure evidence: NMR; Mass spectrometry
- argimycin PV: C12H17NO, 191.1310 Da; SMILES C/C=C/C=C1C=C[C@]2([H])NCCC[C@@]2\1O; bioactivity: antibacterial; structure evidence: NMR; Mass spectrometry
- argimycin PVI: C12H17N, 175.1361 Da; SMILES C/C=C/C=C1C=C[C@]2([H])NCCC[C@@]2\1[H]; bioactivity: antibacterial; structure evidence: NMR; Mass spectrometry
- argimycin PIX: C12H21N, 179.1674 Da; SMILES C/C=C/C=C/CCC1NCCCC1; bioactivity: antibacterial; structure evidence: NMR; Mass spectrometry

Genes, in cluster order
- orf1 (SCO70297.1; 360 aa, - strand): SARP-like transcriptional regulator. predicted role: regulatory
- orf2 (SCO70298.1; 773 aa, + strand): Xre-like transcriptional regulator
- orf3 (SCO70299.1; 254 aa, + strand): Hypothetical protein
- arpRI (SCO70300.1; 828 aa, - strand): SARP-like transcriptional regulator. role: regulation (shown by knock-out)
- arpO (SCO70301.1; 483 aa, - strand): Dehydrogenase. role: tailoring; domains DAO
- arpDHI (SCO70302.1; 392 aa, + strand): Dehydrogenase/hydroxylase. role: tailoring; domains Acyl-CoA_dh_N, Acyl-CoA_dh_1
- arpDHII (SCO70303.1; 293 aa, + strand): Imine reductase. role: tailoring
- arpN (SCO70304.1; 534 aa, - strand): Aminotransferase. role: scaffold biosynthesis (shown by knock-out; other in vivo study); domain order Aminotran_3
- arpK (SCO70305.1; 182 aa, + strand): Flavin reductase. predicted role: biosynthetic, additional
- arpHI (SCO70306.1; 137 aa, + strand): Cyclase. role: tailoring
- arpHII (SCO70307.1; 136 aa, - strand): Cyclase. role: tailoring
- arpPI (SCO70308.1; 4625 aa, + strand): Type I polyketide synthase. role: scaffold biosynthesis; domain order PKS_KS(Hybrid-KS) - PKS_AT - PKS_PP - PKS_KS(Modular-KS) - PKS_AT - PKS_DH - PKS_KR - ACP - PKS_KS(Modular-KS) - PKS_AT - PKS_DH - PKS_KR - ACP
- arpPII (SCO70309.1; 3573 aa, + strand): Type I polyketide synthase. role: scaffold biosynthesis; domain order PKS_Docking_Nterm - PKS_KS(Modular-KS) - PKS_AT - PKS_DH - PKS_KR - ACP - PKS_KS(Modular-KS) - PKS_AT - PKS_DH - PKS_KR - ACP - PKS_Docking_Cterm
- arpPIII (SCO70310.1; 2203 aa, + strand): Type I polyketide synthase. role: scaffold biosynthesis (shown by knock-out); domain order PKS_Docking_Nterm - PKS_KS(Modular-KS) - PKS_AT - PKS_DH - PKS_KR - ACP - TD
- arpT (SCO70311.1; 257 aa, + strand): Type II thioesterase. role: activation / processing; domain order Thioesterase
- arpX (SCO70312.1; 177 aa, - strand): Hypothetical protein
- arpRII (SCO70313.1; 210 aa, - strand): TetR-like transcriptional repressor. role: regulation (shown by knock-out)
- orf4 (SCO70314.1; 215 aa, + strand): Reductase. predicted role: biosynthetic, additional
- orf5 (SCO70315.1; 126 aa, - strand): Hypothetical protein
- orf6 (SCO70316.1; 381 aa, - strand): Oxidase. predicted role: biosynthetic, additional; domains DAO
- orf7 (SCO70317.1; 212 aa, - strand): Putative transcriptional repressor. predicted role: biosynthetic, additional; domains KtzT
- orf8 (SCO70318.1; 381 aa, - strand): Monooxygenase. predicted role: biosynthetic, additional; domains Orn_monoox, Pyr_redox_2
- orf9 (SCO70319.1; 167 aa, - strand): N-acetyltransferase
- orf10 (SCO70320.1; 406 aa, + strand): Cytochrome P450. predicted role: biosynthetic, additional; domains p450
- orf11 (SCO70321.1; 559 aa, + strand): AMP-dependent synthetase/ligase. predicted role: biosynthetic, additional; domain order CAL_domain
- orf12 (SCO70322.1; 285 aa, + strand): Hypothetical protein
- orf13 (SCO70323.1; 170 aa, + strand): Thioesterase
- orf14 (SCO70324.1; 96 aa, + strand): Acyl carrier protein. predicted role: biosynthetic, additional; domain order PP-binding
- orf15 (SCO70325.1; 307 aa, + strand): Methyltransferase. predicted role: biosynthetic, additional; domain order oMT
- orf16 (SCO70326.1; 291 aa, + strand): Thioesterase
- orf17 (SCO70327.1; 234 aa, + strand): Phosphopantetheinyl transferase. predicted role: biosynthetic, additional
- orf18 (SCO70328.1; 208 aa, + strand): Pyrophosphorylase
- orf19 (SCO70329.1; 137 aa, - strand): Dehydratase
- orf20 (SCO70330.1; 134 aa, - strand): Thioesterase. predicted role: biosynthetic, additional
- orf21 (SCO70331.1; 333 aa, + strand): 3-oxoacyl-ACP synthase. predicted role: biosynthetic, additional; domains fabH
- orf22 (SCO70332.1; 161 aa, - strand): Xre-like transcriptional regulator
- orf23 (SCO70333.1; 163 aa, + strand): LuxR-like transcriptional regulator. predicted role: regulatory

Assembly line
Module 0 on arpPI (PKS modular): ketosynthase - acyltransferase - ACP
Module 1 on arpPI (PKS modular): ketosynthase - acyltransferase - dehydratase - ketoreductase (stereochemistry B) - ACP
Module 2 on arpPI (PKS modular): ketosynthase - acyltransferase - dehydratase - ketoreductase (stereochemistry B) - ACP
Module 3 on arpPII (PKS modular): ketosynthase - acyltransferase - dehydratase - ketoreductase (stereochemistry B) - ACP
Module 4 on arpPII (PKS modular): ketosynthase - acyltransferase - dehydratase - ketoreductase - ACP
Module 5 on arpPIII (PKS modular): ketosynthase - acyltransferase - dehydratase - ketoreductase (stereochemistry B) - thioreductase - ACP

References: doi:10.3389/fmicb.2017.00194